Organism: Homo sapiens
Source: UniProt location, location

Members (149):
- AHCTF1, ANAPC16, AURKB, AURKC, BIRC5, BOD1, BOD1L2, BUB1, BUB1B, BUB3, C9orf78, CBX5, CDC20, CDCA8, CDT1, CENPA, CENPB, CENPC, CENPE, CENPF, CENPH, CENPI, CENPK, CENPL, CENPM, CENPN, CENPO, CENPP, CENPQ, CENPS, CENPT, CENPU, CENPV, CENPW, CENPX, CFDP1, CHAMP1, CKAP5, CLASP1, CLASP2, CSNK1A1, CTCF, DAPK3, DAXX, DCTN3, DCTN5, DCTN6, DSN1, DYNC1I1, DYNC1LI1
- DYNLT3, ERCC6L, ERCC6L2, FBXO28, FIRRM, FLYWCH1, FMR1, GPATCH11, HJURP, HNRNPU, HSF1, INCENP, ITGB3BP, KANSL1, KAT5, KAT7, KIF2B, KIF2C, KNL1, KNSTRN, KNTC1, LRWD1, LUZP1, MAD1L1, MAD2L1, MCRS1, MEAF6, MEIKIN, MIS12, MIS18A, MIS18BP1, NDC80, NDE1, NDEL1, NEK2, NGDN, NSL1, NUDCD2, NUF2, NUP107, NUP133, NUP37, NUP43, NUP85, OIP5, PHF2, PHF6, PINX1, PKHD1, PLK1
- PMF1, PPP1CC, PPP2CA, PPP2CB, PPP2R1A, PPP2R5A, PPP2R5C, PRP4K, RAD21, RANGAP1, RASSF2, RCC2, REC8, SEH1L, SEPTIN2, SEPTIN6, SEPTIN7, SGO1, SGO2, SKA1, SKA2, SKA3, SMC1A, SMC1B, SMC3, SPAG5, SPC24, SPC25, SPDL1, SPOUT1, SS18L1, STAG1, STAG2, STAG3, SUV39H1, SUV39H2, SYCP1, SYCP2L, SYCP3, TEX14, TP53BP1, TPR, UVRAG, ZNF207, ZNF276, ZNF330, ZW10, ZWILCH, ZWINT

Category: Centromere